EC 3.4.23.16: HIV-1 retropepsin (BRENDA) (part 3 of 19)
Reaction: specific for a P1 residue that is hydrophobic, and P1' variable, but often Pro

Substrates and products (continued):
- DTVLEEMS + H2O -> DTVL + EEMS; Human immunodeficiency virus 1 [Mildner 1994]
- DTVVEEMS + H2O -> DTVV + EEMS; Human immunodeficiency virus 1 [Mildner 1994]
- DTVVEKMS + H2O -> DTVV + EKMS; Human immunodeficiency virus 1 [Mildner 1994]
- elF4GI + H2O -> ? (purified enzyme cleaves at positions 678-679, 681-682 and 1086-1087, separating the three domains of the initiation factor); Human immunodeficiency virus 1 [Ventoso 2001]
- GAETFYVDGAA + H2O -> GAETF + YVDGAA; Human immunodeficiency virus 1 [Ermolieff 1997]
- Gag polyprotein + H2O -> ? (CA/p2 cleavage site is KARVL*AEAMS); Human immunodeficiency virus 1 [Liu 2005]
- Gag precursor protein + H2O -> ? (five different cleavage sites, the p2-NC-site is the first, the CA/p2 the last one in sequential processing of the precursor); Human immunodeficiency virus 1 [Tie 2005]
- Gag protein + H2O -> ? (site-specific proteolytic cleavage of the protein precursor); Human immunodeficiency virus 1 [Guo 2005]
- Gag-Pol polyprotein + H2O -> ? (NC/p1 cleavage site is ERQAN*FLGKI); Human immunodeficiency virus 1 [Liu 2005]
- Gag-Pol polyprotein + H2O -> ? (site-specific proteolytic cleavage of the protein precursor); Human immunodeficiency virus 1 [Guo 2005]
- H-Lys-Ala-Arg-Val-Tyr-Phe(4-NO2)-Glu-Ala-Nle-NH2 + H2O -> Lys-Ala-Arg-Val-Tyr + Phe(4-NO2)-Glu-Ala-Nle-NH2; Human immunodeficiency virus 1 [Mimoto 2008]
- His-Lys-Ala-Arg-Val-Leu-(4-nitro)Phe-Glu-Ala-Nle-Ser-amide + H2O -> His-Lys-Ala-Arg-Val-Leu + (4-nitro)Phe-Glu-Ala-Nle-Ser-amide; Human immunodeficiency virus 1 [Yamazaki 1994]
- His-Lys-Ala-Arg-Val-Leu-(p-NO2-Phe)-Glu-Ala-Nle-Ser-NH2 + H2O -> His-Lys-Ala-Arg-Val-Leu + (p-NO2-Phe)-Glu-Ala-Nle-Ser-NH2; Human immunodeficiency virus 1 [El Dine 2009]
- His-Lys-Ala-Arg-Val-Leu-(pNO2-Phe)-Glu-Ala-Ile-Ser-NH2 + H2O -> His-Lys-Ala-Arg-Val-Leu + (pNO2-Phe)-Glu-Ala-Ile-Ser-NH2; Human immunodeficiency virus 1 [Lee 2010]
- His-Lys-Ala-Arg-Val-Leu-(pNO2-Phe)-Glu-Ala-Nle-Ser-NH2 + H2O -> ?; Human immunodeficiency virus 1 [Narendra Babu 2008]
- HIV-1 Gag-Pol polyprotein + H2O -> ? (site-specific proteolytic cleavage, protein precursors and peptides derived thereof); Human immunodeficiency virus 1 [Dunn 2004]
- HIV-2 Gag-Pol poylprotein + H2O -> ? (site-specific proteolytic cleavage, protein precursors and peptides derived thereof); Human immunodeficiency virus 1 [Dunn 2004]
- HKARVLAEAMS + H2O -> HKARVL + AEAMS; Human immunodeficiency virus 1 [Ermolieff 1997]
- IPFAAAQQRK + H2O -> IPFAA + AQQRK (the protein contains a HIV-2 cleavage site); Human immunodeficiency virus 1 [Tie 2012]
- IRKILFLDG + H2O -> IRKIL + FLDG; Human immunodeficiency virus 1 [Ishima 2001]
- KAQNYPIA-Nle + H2O -> KAQNY + PIA-Nle; Human immunodeficiency virus 1 [Beck 2002]
- KAQNYPIV-Nle + H2O -> KAQNY + PIV-Nle; Human immunodeficiency virus 1 [Beck 2002]
- KARA-Nle-Phe(NO2)-EA-Nle + H2O -> KARA-Nle + Phe(NO2)-EA-Nle; Human immunodeficiency virus 1 [Beck 2002]
- KARI-Nle-Phe(NO2)-EA-Nle + H2O -> KARI-Nle + Phe(NO2)-EA-Nle; Human immunodeficiency virus 1 [Beck 2002]
- KARL-Nle-Phe(NO2)-EA-Nle + H2O -> KARL-Nle + Phe(NO2)-EA-Nle; Human immunodeficiency virus 1 [Beck 2002]
- KARLMAEALK + H2O -> KARLM + AEALK (the protein contains a HIV-2 cleavage site); Human immunodeficiency virus 1 [Tie 2012]
- KARN-Nle-Phe(NO2)-EA-Nle + H2O -> KARN-Nle + Phe(NO2)-EA-Nle; Human immunodeficiency virus 1 [Beck 2002]
- KARNYPA-Nle + H2O -> KARNY + PA-Nle; Human immunodeficiency virus 1 [Beck 2002]
- KARNYPE-Nle + H2O -> KARNY + PE-Nle; Human immunodeficiency virus 1 [Beck 2002]
- KARNYPI-Nle + H2O -> KARNY + PI-Nle; Human immunodeficiency virus 1 [Beck 2002]
- KARNYPN-Nle + H2O -> KARNY + PN-Nle; Human immunodeficiency virus 1 [Beck 2002]
- KARNYPQ-Nle + H2O -> KARNY + PQ-Nle; Human immunodeficiency virus 1 [Beck 2002]
- KARNYPV-Nle + H2O -> KARNY + PV-Nle; Human immunodeficiency virus 1 [Beck 2002]
- KARV-Nle-Phe(NO2)-AA-Nle + H2O -> KARV-Nle + Phe(NO2)-AA-Nle; Human immunodeficiency virus 1 [Beck 2002]
- KARV-Nle-Phe(NO2)-EA-Nle + H2O -> KARV-Nle + Phe(NO2)-EA-Nle; Human immunodeficiency virus 1 [Beck 2002, Mahalingam 1999]
- KARV-Nle-Phe(NO2)-EA-Nle-NH2 + H2O -> KARV-Nle + Phe(NO2)-EA-Nle-NH2; Human immunodeficiency virus 1 [Louis 1998, Mahalingam 1999, Vance 1997, Ishima 2001, Louis 2003, Louis 1999b]
- KARV-Nle-Phe(NO2)-IA-Nle + H2O -> KARV-Nle + Phe(NO2)-IA-Nle; Human immunodeficiency virus 1 [Beck 2002]
- KARV-Nle-Phe(NO2)-NA-Nle + H2O -> KARV-Nle + Phe(NO2)-NA-Nle; Human immunodeficiency virus 1 [Beck 2002]
- KARV-Nle-Phe(NO2)-QA-Nle + H2O -> KARV-Nle + Phe(NO2)-QA-Nle; Human immunodeficiency virus 1 [Beck 2002]
- KARV-Nle-Phe(NO2)-TA-Nle + H2O -> KARV-Nle + Phe(NO2)-TA-Nle; Human immunodeficiency virus 1 [Beck 2002]
- KARV-Nle-Phe(NO2)-VA-Nle + H2O -> KARV-Nle + Phe(NO2)-VA-Nle; Human immunodeficiency virus 1 [Beck 2002]
- KARVL-Phe(NO2)-EAM + H2O -> KARVL + Phe(NO2)-EAM; Human immunodeficiency virus 1 [Ermolieff 1997]
- KARVLAEAMS + H2O -> KARVL + AEAMS; Human immunodeficiency virus 1 [Mahalingam 1999, Ishima 2001]
- KARVMPhe(NO2)-EA-Nle + H2O -> KARVM + Phe(NO2)-EA-Nle; Human immunodeficiency virus 1 [Beck 2002]
- KARVYPhe(NO2)-EA-Nle + H2O -> KARVY + Phe(NO2)-EA-Nle; Human immunodeficiency virus 1 [Beck 2002]
- KGRPGNFLQSRP + H2O -> KGRPGNF + LQSRP; Human immunodeficiency virus 1 [Ermolieff 1998]
- KLRPGNFLQSRP + H2O -> KLRPGNF + LQSRP; Human immunodeficiency virus 1 [Ermolieff 1997, Ermolieff 1998]
- Lys-Ala-Arg-Val-Leu-4-nitro-Phe-Glu-Ala-Nle-Gly + H2O -> Lys-Ala-Arg-Val-Leu + 4-nitro-Phe-Glu-Ala-Nle-Gly (i.e. substrate L6525, the peptide substrate contains the CA-p2 cleavage site); Human immunodeficiency virus 1 [Tie 2005]
- Lys-Ala-Arg-Val-Leu-4-nitro-Phe-Glu-Ala-Nle-Gly + H2O -> Lys-Ala-Arg-Val-Leu + 4-nitro-Phe-Glu-Ala-Nle-Gly (the peptide substrate mimicks the CA-p2 cleavage site); Human immunodeficiency virus 1 [Clemente 2004]
- Lys-Ala-Arg-Val-Leu-Ala-Glu-Ala-Met + H2O -> ? (in the protease-substrate complex the highest fluctuations correspond to the 17- and 39-turns and the substrate motion is anticorrelated with the 39-turn. The active site residues and the flap tips move in phase with the peptide); Human immunodeficiency virus 1 [Trylska 2007]
- Lys-Ala-Arg-Val-Leu-Phe(NO2)-Glu-Ala-Met + H2O -> Lys-Ala-Arg-Val-Leu + Phe(NO2)-Glu-Ala-Met; Human immunodeficiency virus 1 [He 2011]
- Lys-Ala-Arg-Val-Nle-(4-nitrophenylalanine)-Glu-Ala-Nle-NH2 + H2O -> Lys-Ala-Arg-Val-Nle + (4-nitrophenylalanine)-Glu-Ala-Nle-NH2; Human immunodeficiency virus 1 [Ishima 2007, Ishima 2010]
- Lys-Ala-Arg-Val-Nle-(p-nitro-Phe)-Glu-Ala-Nle-amide + H2O -> Lys-Ala-Arg-Val-Nle + (p-nitro-Phe)-Glu-Ala-Nle-amide; Human immunodeficiency virus 1 [Vathipadiekal 2010]
- Lys-Ala-Arg-Val-Nle-4-nitro-Phe-Glu-Ala-Nle-amide + H2O -> Lys-Ala-Arg-Val-Nle + 4-nitro-Phe-Glu-Ala-Nle-amide (the peptide substrate mimicks the CA-p2 cleavage site); Human immunodeficiency virus 1 [Tie 2004]
- Lys-Ala-Arg-Val-Nle-4-nitro-Phe-Glu-Ala-Nle-amide + H2O -> Lys-Ala-Arg-Val-Nle + 4-nitro-Phe-Glu-Ala-Nle-amide (the peptide substrate mimicks the HIV-1 CA/p2 cleavage site); Human immunodeficiency virus 1 [Liu 2005]
- Lys-Ala-Arg-Val-Nle-Phe(4-NO2)-Glu-Ala-Nle-Gly + H2O -> Lys-Ala-Arg-Val-Nle + Phe(4-NO2)-Glu-Ala-Nle-Gly; Human immunodeficiency virus 1 [Coman 2008]
- Lys-Ala-Arg-Val-Nle-Phe(4-NO2)-Glu-Ala-Nle-NH2 + H2O -> Lys-Ala-Arg-Val-Nle + Phe(4-NO2)-Glu-Ala-Nle-NH2; Human immunodeficiency virus 1 [Kozisek 2007]
- Lys-Ala-Arg-Val-Tyr-p-nitro-Phe-Glu-Ala-Ile-NH2 + H2O -> (not stated); Human immunodeficiency virus 1 [Friedman 1993]
- matrix-capsid protein + H2O -> ?; Human immunodeficiency virus 1 [Ozen 2011]
- Moloney murine sarcoma virus-derived gag protein + H2O -> ?; Human immunodeficiency virus 1 [Athauda 1993]
- N-dansyl-SQNYPIV + H2O -> ?; Human immunodeficiency virus 1 [Hellen 1994]
- NLAFPQGE + H2O -> NLAF + PQG; Human immunodeficiency virus 1 [Lv 2017]
- nucleocapsid protein + H2O -> ? (characterization of human immunodeficiency virus type 1 containing mutations in the nucleocapsid protein at a putative HIV-1 protease cleavage site); Human immunodeficiency virus 1 [Thomas 2006]
- nucleocapsid-p1 protein + H2O -> ?; Human immunodeficiency virus 1 [Ozen 2011]
- p1-p6 protein + H2O -> ?; Human immunodeficiency virus 1 [Ozen 2011]
- p2-nucleocapsid protein + H2O -> ?; Human immunodeficiency virus 1 [Ozen 2011]
- PAFVLAEAMR + H2O -> PAFVL + AEAMR; Human immunodeficiency virus 1 [Ridky 1998]
- PAFVLMEAMR + H2O -> ?; Human immunodeficiency virus 1 [Ridky 1998]
- PARVLAEAMR + H2O -> PARVL + AEAMR; Human immunodeficiency virus 1 [Ridky 1998]
- PARVLFEAMR + H2O -> PARVL + FEAMR; Human immunodeficiency virus 1 [Ridky 1998]
- PARVLIEAMR + H2O -> PARVL + IEAMR; Human immunodeficiency virus 1 [Ridky 1998]
- PARVLLAEAMR + H2O -> PARVL + LAEAMR; Human immunodeficiency virus 1 [Ridky 1998]
- PARVLLEAMR + H2O -> PARVL + LEAMR; Human immunodeficiency virus 1 [Ridky 1998]
- PARVLMEAMR + H2O -> PARVL + MEAMR; Human immunodeficiency virus 1 [Ridky 1998]
- PARVLVEAMR + H2O -> PARVL + VEAMR; Human immunodeficiency virus 1 [Ridky 1998]
- PFAVSLAMTMRR + H2O -> PFAVS + LAMTMRR; Human immunodeficiency virus 1 [Beck 2002]
- PGAVSLAMTMRR + H2O -> PGAVS + LAMTMRR; Human immunodeficiency virus 1 [Beck 2002]
- PGNFLESR + H2O -> PGNF + LESR; Human immunodeficiency virus 1 [Tomasselli 1994]
- PGNFLQSR + H2O -> PGNF + LQSR; Human immunodeficiency virus 1 [Lv 2017]
- PHAVSLAMTMRR + H2O -> PHAVS + LAMTMRR; Human immunodeficiency virus 1 [Beck 2002]
- PLAVSLAMTMRR + H2O -> PLAVS + LAMTMRR; Human immunodeficiency virus 1 [Beck 2002]
- PNAVSLAMTMRR + H2O -> PNAVS + LAMTMRR; Human immunodeficiency virus 1 [Beck 2002]
- PPAGSLAMTMRR + H2O -> PPAGS + LAMTMRR; Human immunodeficiency virus 1 [Beck 2002]
- PPAHSLAMTMRR + H2O -> PPAHS + LAMTMRR; Human immunodeficiency virus 1 [Beck 2002]
- PPALSLAMTMRR + H2O -> PPALS + LAMTMRR; Human immunodeficiency virus 1 [Beck 2002]
- PPASSLAMTMRR + H2O -> PPASS + LAMTMRR; Human immunodeficiency virus 1 [Beck 2002]
- PPAVALAMTMRR + H2O -> PPAVA + LAMTMRR; Human immunodeficiency virus 1 [Beck 2002]
- PPAVELAMTMRR + H2O -> PPAVE + LAMTMRR; Human immunodeficiency virus 1 [Beck 2002]
- PPAVGLAMTMRR + H2O -> PPAVG + LAMTMRR; Human immunodeficiency virus 1 [Beck 2002]
- PPAVHLAMTMRR + H2O -> PPAVH + LAMTMRR; Human immunodeficiency virus 1 [Beck 2002]
- PPAVLLAMTMRR + H2O -> PPAVL + LAMTMRR; Human immunodeficiency virus 1 [Beck 2002]
- PPAVRLAMTMRR + H2O -> PPAVR + LAMTMRR; Human immunodeficiency virus 1 [Beck 2002]
- PPAVSEAMTMRR + H2O -> PPAVS + EAMTMRR; Human immunodeficiency virus 1 [Beck 2002]
- PPAVSFAMTMRR + H2O -> PPAVS + FAMTMRR; Human immunodeficiency virus 1 [Beck 2002]
- PPAVSGAMTMRR + H2O -> PPAVS + GAMTMRR; Human immunodeficiency virus 1 [Beck 2002]
- PPAVSLALTMRR + H2O -> PPAVS + LALTMRR; Human immunodeficiency virus 1 [Beck 2002]
- PPAVSLAMTMRR + H2O -> PPAVS + LAMTMRR; Human immunodeficiency virus 1 [Beck 2002, Ridky 1998]
- PPAVSLANTMRR + H2O -> PPAVS + LANTMRR; Human immunodeficiency virus 1 [Beck 2002]
- PPAVSLAYTMRR + H2O -> PPAVS + LAYTMRR; Human immunodeficiency virus 1 [Beck 2002]
- PPAVSLGMTMRR + H2O -> PPAVS + LGMTMRR; Human immunodeficiency virus 1 [Beck 2002]
- PPAVSLHMTMRR + H2O -> PPAVS + LHMTMRR; Human immunodeficiency virus 1 [Beck 2002]
- PPAVSLLMTMRR + H2O -> PPAVS + LLMTMRR; Human immunodeficiency virus 1 [Beck 2002]
- PPAVSLSMTMRR + H2O -> PPAVS + LSMTMRR; Human immunodeficiency virus 1 [Beck 2002]
- PPAVSQAMTMRR + H2O -> PPAVS + QAMTMRR; Human immunodeficiency virus 1 [Beck 2002]
- PPAVSRAMTMRR + H2O -> PPAVS + RAMTMRR; Human immunodeficiency virus 1 [Beck 2002]
- PPAVWLAMTMRR + H2O -> PPAVW + LAMTMRR; Human immunodeficiency virus 1 [Beck 2002]
- PPAWSLAMTMRR + H2O -> PPAWS + LAMTMRR; Human immunodeficiency virus 1 [Beck 2002]
- PPDVSLAMTMRR + H2O -> PPDVS + LAMTMRR; Human immunodeficiency virus 1 [Beck 2002]
- PPFVSLAMTMRR + H2O -> PPFVS + LAMTMRR; Human immunodeficiency virus 1 [Beck 2002]
- PPGVSLAMTMRR + H2O -> PPGVS + LAMTMRR; Human immunodeficiency virus 1 [Beck 2002]
- PPHVSLAMTMRR + H2O -> PPHVS + LAMTMRR; Human immunodeficiency virus 1 [Beck 2002]
- PPNVSLAMTMRR + H2O -> PPNVS + LAMTMRR; Human immunodeficiency virus 1 [Beck 2002]
- PPPVSLAMTMRR + H2O -> PPPVS + LAMTMRR; Human immunodeficiency virus 1 [Beck 2002]
- PPRVSLAMTMRR + H2O -> PPRVS + LAMTMRR; Human immunodeficiency virus 1 [Beck 2002]
- PQITLWKRP + H2O -> PQITL + WKRP; Human immunodeficiency virus 1 [Mildner 1994]
- PQITLWQRP + H2O -> PQITL + WQRP; Human immunodeficiency virus 1 [Mildner 1994]
- reverse transcriptase-RNaseH protein + H2O -> ?; Human immunodeficiency virus 1 [Ozen 2011]
- REYDQIIIEVS + H2O -> REYDQII + IEVS; Human immunodeficiency virus 1 [Mildner 1994]
- REYDQILIEVS + H2O -> REYDQIL + IEVS; Human immunodeficiency virus 1 [Mildner 1994]
- REYDQILIKVS + H2O -> REYDQIL + IKVS; Human immunodeficiency virus 1 [Mildner 1994]
- RKILFLDG + H2O -> RKIL + FLDG; Human immunodeficiency virus 1 [Tomasselli 1994]
- RKVLFLDG + H2O -> RKVL + FLDG; Human immunodeficiency virus 1 [Lv 2017]
- RNaseH-integrase protein + H2O -> ?; Human immunodeficiency virus 1 [Ozen 2011]
- RQANFLGK + H2O -> RQAN + FLGK; Human immunodeficiency virus 1 [Lv 2017]
- RQANFLRE + H2O -> RQAN + FLRE; Human immunodeficiency virus 1 [Lv 2017]
- RQGTVSFNFPQITL + H2O -> RQGTVSFNF + PQITL; Human immunodeficiency virus 1 [Ermolieff 1997, Ermolieff 1998, Hong 1998b]
- SANYPIV + H2O -> SANY + PIV; Human immunodeficiency virus 1 [Beck 2002]
- SCNYPIV + H2O -> SCNY + PIV; Human immunodeficiency virus 1 [Beck 2002]
- SDNYPIV + H2O -> SDNY + PIV; Human immunodeficiency virus 1 [Beck 2002]
- SENYPIV + H2O -> SENY + PIV; Human immunodeficiency virus 1 [Beck 2002]
- SFNFPQIT + H2O -> SFNF + PQIT; Human immunodeficiency virus 1 [Tomasselli 1994]
- SFNYPIV + H2O -> SFNY + PIV; Human immunodeficiency virus 1 [Beck 2002]
- SGIFLETS + H2O -> ?; Human immunodeficiency virus 1 [Windsor 2018]
- SGNYPIV + H2O -> SGNY + PIV; Human immunodeficiency virus 1 [Beck 2002]
- SHNYPIV + H2O -> SHNY + PIV; Human immunodeficiency virus 1 [Beck 2002]
- SINYPIV + H2O -> SINY + PIV; Human immunodeficiency virus 1 [Beck 2002]
- SKNYPIV + H2O -> SKNY + PIV; Human immunodeficiency virus 1 [Beck 2002]
- SLNYPIV + H2O -> SLNY + PIV; Human immunodeficiency virus 1 [Beck 2002]
- SMNYPIV + H2O -> SMNY + PIV; Human immunodeficiency virus 1 [Beck 2002]
- SNNYPIV + H2O -> SNNY + PIV; Human immunodeficiency virus 1 [Beck 2002]
- SQAYPIV + H2O -> SQAY + PIV; Human immunodeficiency virus 1 [Beck 2002]
- SQCYPIV + H2O -> SQCY + PIV; Human immunodeficiency virus 1 [Beck 2002]
- SQDYPIV + H2O -> SQDY + PIV; Human immunodeficiency virus 1 [Beck 2002]
- SQEYPIV + H2O -> SQEY + PIV; Human immunodeficiency virus 1 [Beck 2002]
- SQNFPIV + H2O -> SQNF + PIV; Human immunodeficiency virus 1 [Beck 2002]
- SQNLPIV + H2O -> SQNL + PIV; Human immunodeficiency virus 1 [Beck 2002]
- SQNMPIV + H2O -> SQNM + PIV; Human immunodeficiency virus 1 [Beck 2002]
- SQNWPIV + H2O -> SQNW + PIV; Human immunodeficiency virus 1 [Beck 2002]
- SQNYAIV + H2O -> SQNY + AIV; Human immunodeficiency virus 1 [Beck 2002]
- SQNYFIV + H2O -> SQNY + FIV; Human immunodeficiency virus 1 [Beck 2002]
- SQNYIIV + H2O -> SQNY + IIV; Human immunodeficiency virus 1 [Beck 2002]
- SQNYLIV + H2O -> SQNY + LIV; Human immunodeficiency virus 1 [Beck 2002]
- SQNYMIV + H2O -> SQNY + MIV; Human immunodeficiency virus 1 [Beck 2002]
- SQNYPAV + H2O -> SQNY + PAV; Human immunodeficiency virus 1 [Beck 2002]
- SQNYPIV + H2O -> SQNY + PIV; Human immunodeficiency virus 1 [Beck 2002, Pillai 2001]
- SQNYPIVQ + H2O -> SQNY + PIVQ; Human immunodeficiency virus 1 [Tomasselli 1994, Lv 2017]
- SQNYPLV + H2O -> SQNY + PLV; Human immunodeficiency virus 1 [Beck 2002]
- SQNYVIV + H2O -> SQNY + VIV; Human immunodeficiency virus 1 [Beck 2002]
- SQNYWIV + H2O -> SQNY + WIV; Human immunodeficiency virus 1 [Beck 2002]
- SQNYYIV + H2O -> SQNY + YIV; Human immunodeficiency virus 1 [Beck 2002]
- SQVYPIV + H2O -> SQVY + PIV; Human immunodeficiency virus 1 [Beck 2002]
- SRNYPIV + H2O -> SRNY + PIV; Human immunodeficiency virus 1 [Beck 2002]
- SSNYPIV + H2O -> SSNY + PIV; Human immunodeficiency virus 1 [Beck 2002]
- STNYPIV + H2O -> STNY + PIV; Human immunodeficiency virus 1 [Beck 2002]
- SWNYPIV + H2O -> SWNY + PIV; Human immunodeficiency virus 1 [Beck 2002]
- SYNYPIV + H2O -> SYNY + PIV; Human immunodeficiency virus 1 [Beck 2002]
- TATIMMQRGN + H2O -> TATIM + MQRGN; Human immunodeficiency virus 1 [Ermolieff 1997, Hong 1998b]
- TFQA(p-nitrophenylalanine)PLREA + H2O -> ?; Human immunodeficiency virus 1 [Hellen 1994]
- TLNFPISP + H2O -> TLNF + PISP; Human immunodeficiency virus 1 [Tomasselli 1994, Lv 2017]
- TLNFPISPKK + H2O -> TLNF + PISPKK; Human immunodeficiency virus 1 [Mahalingam 1999]
- TLNFPQIT + H2O -> TLNF + PQIT; Human immunodeficiency virus 1 [Lv 2017]
- TNIMMQKS + H2O -> TNIM + MQKS; Human immunodeficiency virus 1 [Lv 2017]
- Val-Ser-Gln-Ala-Tyr-Pro-Ile-Val-Gln + H2O -> Val-Ser-Gln-Ala-Tyr + Pro-Ile-Val-Gln; Human immunodeficiency virus 1 [Bagossi 2005]
- Val-Ser-Gln-Asn-(2-naphthylalanine)-Pro-Ile-Val + H2O -> ?; Human immunodeficiency virus 1 [Ganguly 2011]
- Val-Ser-Gln-Asn-Tyr-Pro-Ile-Val-Gln + H2O -> Val-Ser-Gln-Asn-Tyr + Pro-Ile-Val-Gln; Human immunodeficiency virus 1 [Bagossi 2005]
- Val-Ser-Gln-Cys-Tyr-Pro-Ile-Val-Gln + H2O -> Val-Ser-Gln-Cys-Tyr + Pro-Ile-Val-Gln; Human immunodeficiency virus 1 [Bagossi 2005]
- Val-Ser-Gln-Gly-Tyr-Pro-Ile-Val-Gln + H2O -> Val-Ser-Gln-Gly-Tyr + Pro-Ile-Val-Gln; Human immunodeficiency virus 1 [Bagossi 2005]
- Val-Ser-Gln-Ile-Tyr-Pro-Ile-Val-Gln + H2O -> Val-Ser-Gln-Ile-Tyr + Pro-Ile-Val-Gln; Human immunodeficiency virus 1 [Bagossi 2005]
- Val-Ser-Gln-Leu-Tyr-Pro-Ile-Val-Gln + H2O -> Val-Ser-Gln-Leu-Tyr + Pro-Ile-Val-Gln; Human immunodeficiency virus 1 [Bagossi 2005]
- Val-Ser-Gln-Phe-Tyr-Pro-Ile-Val-Gln + H2O -> Val-Ser-Gln-Phe-Tyr + Pro-Ile-Val-Gln; Human immunodeficiency virus 1 [Bagossi 2005]
- Val-Ser-Gln-Thr-Tyr-Pro-Ile-Val-Gln + H2O -> Val-Ser-Gln-Thr-Tyr + Pro-Ile-Val-Gln; Human immunodeficiency virus 1 [Bagossi 2005]
- Val-Ser-Gln-Val-Tyr-Pro-Ile-Val-Gln + H2O -> Val-Ser-Gln-Val-Tyr + Pro-Ile-Val-Gln; Human immunodeficiency virus 1 [Bagossi 2005]
- VAQNYPIVQ + H2O -> VAQNY + PIVQ; Human immunodeficiency virus 1 [Beck 2002]
- VDQNYPIVQ + H2O -> VDQNY + PIVQ; Human immunodeficiency virus 1 [Beck 2002]
- VFQNYPIVQ + H2O -> VFQNY + PIVQ; Human immunodeficiency virus 1 [Beck 2002]
- VGQNYPIVQ + H2O -> VGQNY + PIVQ; Human immunodeficiency virus 1 [Beck 2002]
- VIQNYPIVQ + H2O -> VIQNY + PIVQ; Human immunodeficiency virus 1 [Beck 2002]
- VKQNYPIVQ + H2O -> VKQNY + PIVQ; Human immunodeficiency virus 1 [Beck 2002]
- VLQNYPIVQ + H2O -> VLQNY + PIVQ; Human immunodeficiency virus 1 [Beck 2002]
- VLQNYPIVQ + H2O -> VLQNY + PIVQ (the protein contains a HIV-1 cleavage site); Human immunodeficiency virus 1 [Tie 2012]
- VMQNYPIVQ + H2O -> VMQNY + PIVQ; Human immunodeficiency virus 1 [Beck 2002]
- VNQNYPIVQ + H2O -> VNQNY + PIVQ; Human immunodeficiency virus 1 [Beck 2002]
- VPQNYPIVQ + H2O -> VPQNY + PIVQ; Human immunodeficiency virus 1 [Beck 2002]
- VRQNYPIVQ + H2O -> VRQNY + PIVQ; Human immunodeficiency virus 1 [Beck 2002]
- VSFNFPQITKK + H2O -> VSFNF + PQITKK; Human immunodeficiency virus 1 [Mahalingam 1999]
- VSFNFPQITL + H2O -> VSFNF + PQITL; Human immunodeficiency virus 1 [Ishima 2001]
- VSQLYPIVQ + H2O -> VSQLY + PIVQ (the protein contains a HIV-1 cleavage site); Human immunodeficiency virus 1 [Tie 2012]
- VSQNYPIDQ + H2O -> VSQNY + PIDQ; Human immunodeficiency virus 1 [Beck 2002]
- VSQNYPIV + H2O -> VSQNY + PIV; Human immunodeficiency virus 1 [Mildner 1994]
- VSQNYPIVQ + H2O -> VSQNY + PIVQ; Human immunodeficiency virus 1 [Beck 2002, Ermolieff 1997, Ermolieff 1998]
- VSQVYPIVQ + H2O -> VSQVY + PIVQ (the protein contains a HIV-1 cleavage site); Human immunodeficiency virus 1 [Tie 2012]
- VTQNYPIVQ + H2O -> VTQNY + PIVQ; Human immunodeficiency virus 1 [Beck 2002]
- VVQNYPIVQ + H2O -> VVQNY + PIVQ; Human immunodeficiency virus 1 [Beck 2002]
- VVQNYPIVQ + H2O -> VVQNY + PIVQ (the protein contains a HIV-1 cleavage site); Human immunodeficiency virus 1 [Tie 2012]
- YVSQNFPIVQNR + H2O -> YVSQNF + PIVQNR (synthetic peptide substrate based on the Ma/Ca cleavage site of HIV-1 Gag); Human immunodeficiency virus 1 [Dunn 2004]

Metals and ions:
- the activity of the enzyme is dependent on the ionic strength of the reaction mixture, rather than on the binding of a specific ion to an enzymatic site; Human immunodeficiency virus 1 [Meek 1994]
- Ca2+ (dependent on); Human immunodeficiency virus 1 [Lentini 2010]
- Na+ (role of Na+ ions in stabilizing the active site); Human immunodeficiency virus 1 [Kovalskyy 2005]
- NaCl (the protease works more efficiently at high salt concentrations, 2 M NaCl, than at lower salt concentrations); Human immunodeficiency virus 1 [Beck 2002]

References:
[Hellen 1994] Hellen, C.U.T. Assay methods for retroviral proteases (1994), Methods Enzymol., 241, 46-58.
[Meek 1994] Meek, T.D.; Rodriguez, E.J.; Angeles, T.S. Use of steady state kinetic methods to elucidate the kinetic and chemical mechanisms of retroviral proteases (1994), Methods Enzymol., 241, 127-156.
[Tomasselli 1994] Tomasselli, A.G.; Heinrikson, R.L. Specificity of retroviral proteases: an analysis of viral and nonviral protein substrates (1994), Methods Enzymol., 241, 279-301.
[Athauda 1993] Athauda, S.B.P.; Ido, E.; Arakawa, H.; Nishigai, M.; Kyushiki, H.; Yoshinaka, Y.; Takahashi, T.; Ikai, A.; Tang, J.; Takahashi, K. Entrapment and inhibition of human immunodeficiency virus proteinase by alpha 2-macroglobulin and structural changes in the inhibitor (1993), J. Biochem., 113, 742-746.
[Friedman 1993] Friedman, S.H.; DeCamp, D.L.; Sijbesma, R.P.; Srdanov, G.; Wudl, F.; Kenyon, G.L. Inhibition of the HIV-1 protease by fullerene derivatives: model building studies and experimental verification (1993), J. Am. Chem. Soc., 115, 6506-6509.
[Yamazaki 1994] Yamazaki, T.; Nicholson, L.K.; Torchia, D.A.; Wingfield, P.; Stahl, S.J.; Kaufman, J.D.; Eyerman, C.J.; Hodge, C.N.; Lam, P.Y.S.; Ru, Y.; Jadhav, P.K.; Chang, C.H.; Weber, P.C. NMR and X-Ray evidence that the HIV protease catalytic aspartyl groups have an essential role in the complex formed by the protease and a non-peptide cyclic urea-based inhibitor (1994), J. Am. Chem. Soc., 116, 10791-10792.
[Mildner 1994] Mildner, A.M.; Rothrock, D.J.; Leone, J.W.; Bannow, C.A.; Lull, J.M.; Reardon, I.M.; Sarcich, J.L.; Howe, W.J.; Tomich, C.S.C.; Smith, C.W.; Heinrikson, R.L.; Tomasselli, A.G. The HIV-1 protease as enzyme and substrate: mutagenesis of autolysis sites and generation of a stable mutant with retained kinetic properties (1994), Biochemistry, 33, 9405-9413.
[Beck 2002] Beck, Z.Q.; Morris, G.M.; Elder, J.H. Defining HIV-1 protease substrate selectivity (2002), Curr. Drug Targets Infect. Disord., 2, 37-50.
[Ridky 1998] Ridky, T.W.; Kikonyogo, A.; Leis, J.; Gulnik, S.; Copeland, T.; Erickson, J.; Wlodawer, A.; Kurinov, I.; Harrison, R.W.; Weber, I.T. Drug-resistant HIV-1 proteases identify enzyme residues important for substrate selection and catalytic rate (1998), Biochemistry, 37, 13835-13845.
[Louis 1998] Louis, J.M.; Dyda, F.; Nashed, N.T.; Kimmel, A.R.; Davies, D.R. Hydrophilic peptides derived from the transframe region of Gag-Pol inhibit the HIV-1 protease (1998), Biochemistry, 37, 2105-2110.
[Ermolieff 1997] Ermolieff, J.; Lin, X.; Tang, J. Kinetic properties of saquinavir-resistant mutants of human immunodeficiency virus type 1 protease and their implications in drug resistance in vivo (1997), Biochemistry, 36, 12364-12370.
[Ermolieff 1998] Ermolieff, J.; Lin, X.; Tang, J. The effect of substrates on the kinetics and the in vivo threshold activity of mutant HIV-1 proteases (1998), Adv. Exp. Med. Biol., 436, 47-51.
[Mahalingam 1999] Mahalingam, B.; Louis, J.M.; Reed, C.C.; Adomat, J.M.; Krouse, J.; Wang, Y.F.; Harrison, R.W.; Weber, I.T. Structural and kinetic analysis of drug resistant mutants of HIV-1 protease (1999), Eur. J. Biochem., 263, 238-245.
[Vance 1997] Vance, J.E.; LeBlanc, D.A.; Wingfield, P.; London, R.E. Conformational selectivity of HIV-1 protease cleavage of X-Pro peptide bonds and its implications (1997), J. Biol. Chem., 272, 15603-15606.
[Pillai 2001] Pillai, B.; Kannan, K.K.; Hosur, M.V. 1.9.ANG. X-ray study shows closed flap conformation in crystals of tethered HIV-1 PR (2001), Proteins Struct. Funct. Genet., 43, 57-64.
[Ishima 2001] Ishima, R.; Ghirlando, R.; Tozser, J.; Gronenborn, A.M.; Torchia, D.A.; Louis, J.M. Folded monomer of HIV-1 protease (2001), J. Biol. Chem., 276, 49110-49116.
[Louis 2003] Louis, J.M.; Ishima, R.; Nesheiwat, I.; Pannell, L.K.; Lynch, S.M.; Torchia, D.A.; Gronenborn, A.M. Revisiting monomeric HIV-1 protease. Characterization and redesign for improved properties (2003), J. Biol. Chem., 278, 6085-6092.
[Louis 1999b] Louis, J.M.; Clore, G.M.; Gronenborn, A.M. Autoprocessing of HIV-1 protease is tightly coupled to protein folding (1999), Nat. Struct. Biol., 6, 868-875.
[Ventoso 2001] Ventoso, I.; Blanco, R.; Perales, C.; Carrasco, L. HIV-1 protease cleaves eukaryotic initiation factor 4G and inhibits cap-dependent translation (2001), Proc. Natl. Acad. Sci. USA, 98, 12966-12971.
[Hong 1998b] Hong, L.; Hartsuck, J.A.; Foundling, S.; Ermolieff, J.; Tang, J. Active-site mobility in human immunodeficiency virus, type 1, protease as demonstrated by crystal structure of A28S mutant (1998), Protein Sci., 7, 300-305.
[Guo 2005] Guo, F.; Gabor, J.; Cen, S.; Hu, K.; Mouland, A.J.; Kleiman, L. Inhibition of cellular HIV-1 protease activity by lysyl-tRNA synthetase (2005), J. Biol. Chem., 280, 26018-26023.
[Clemente 2004] Clemente, J.C.; Moose, R.E.; Hemrajani, R.; Whitford, L.R.; Govindasamy, L.; Reutzel, R.; McKenna, R.; Agbandje-McKenna, M.; Goodenow, M.M.; Dunn, B.M. Comparing the accumulation of active- and nonactive-site mutations in the HIV-1 protease (2004), Biochemistry, 43, 12141-12151.
[Tie 2005] Tie, Y.; Boross, P.I.; Wang, Y.F.; Gaddis, L.; Liu, F.; Chen, X.; Tozser, J.; Harrison, R.W.; Weber, I.T. Molecular basis for substrate recognition and drug resistance from 1.1 to 1.6 angstroms resolution crystal structures of HIV-1 protease mutants with substrate analogs (2005), FEBS J., 272, 5265-5277.
[Dunn 2004] Dunn, B.M. Human immunodeficiency virus 2 retropepsin (2004), Handbook of Proteolytic Enzymes (Barrett, A. J. ; Rowlings, N. D. ; Woessner, J. F. , eds. ), 1, 154-157.
[Tie 2004] Tie, Y.; Boross, P.I.; Wang, Y.F.; Gaddis, L.; Hussain, A.K.; Leshchenko, S.; Ghosh, A.K.; Louis, J.M.; Harrison, R.W.; Weber, I.T. High resolution crystal structures of HIV-1 protease with a potent non-peptide inhibitor (UIC-94017) active against multi-drug-resistant clinical strains (2004), J. Mol. Biol., 338, 341-352.
[Liu 2005] Liu, F.; Boross, P.I.; Wang, Y.F.; Tozser, J.; Louis, J.M.; Harrison, R.W.; Weber, I.T. Kinetic, stability, and structural changes in high-resolution crystal structures of HIV-1 protease with drug-resistant mutations L24I, I50V, and G73S (2005), J. Mol. Biol., 354, 789-800.
[Bagossi 2005] Bagossi, P.; Sperka, T.; Feher, A.; Kadas, J.; Zahuczky, G.; Miklossy, G.; Boross, P.; Toezser, J. Amino acid preferences for a critical substrate binding subsite of retroviral proteases in type 1 cleavage sites (2005), J. Virol., 79, 4213-4218.
[Kovalskyy 2005] Kovalskyy, D.; Dubyna, V.; Mark, A.E.; Kornelyuk, A. A molecular dynamics study of the structural stability of HIV-1 protease under physiological conditions: the role of Na+ ions in stabilizing the active site (2005), Proteins, 58, 450-458.
[Coman 2008] Coman, R.M.; Robbins, A.H.; Fernandez, M.A.; Gilliland, C.T.; Sochet, A.A.; Goodenow, M.M.; McKenna, R.; Dunn, B.M. The contribution of naturally occurring polymorphisms in altering the biochemical and structural characteristics of HIV-1 subtype C protease (2008), Biochemistry, 47, 731-743.
[Mimoto 2008] Mimoto, T.; Nojima, S.; Terashima, K.; Takaku, H.; Shintani, M.; Hayashi, H. Structure-activity relationships of novel HIV-1 protease inhibitors containing the 3-amino-2-chlorobenzoyl-allophenylnorstatine structure (2008), Bioorg. Med. Chem., 16, 1299-1308.
[Narendra Babu 2008] Narendra Babu, S.N.; Rangappa, K.S. Design, synthesis and structure-activity study of shorter hexa peptide analogues as HIV-1 protease inhibitors (2008), Bioorg. Med. Chem., 16, 874-880.
[Trylska 2007] Trylska, J.; Tozzini, V.; Chang, C.E.; McCammon, J.A. HIV-1 protease substrate binding and product release pathways explored with coarse-grained molecular dynamics (2007), Biophys. J., 92, 4179-4187.
[Ishima 2007] Ishima, R.; Torchia, D.A.; Louis, J.M. Mutational and structural studies aimed at characterizing the monomer of HIV-1 protease and its precursor (2007), J. Biol. Chem., 282, 17190-17199.
[Kozisek 2007] Kozisek, M.; Bray, J.; Rezacova, P.; Saskova, K.; Brynda, J.; Pokorna, J.; Mammano, F.; Rulisek, L.; Konvalinka, J. Molecular analysis of the HIV-1 resistance development: enzymatic activities, crystal structures, and thermodynamics of nelfinavir-resistant HIV protease mutants (2007), J. Mol. Biol., 374, 1005-1016.
[Thomas 2006] Thomas, J.A.; Shulenin, S.; Coren, L.V.; Bosche, W.J.; Gagliardi, T.D.; Gorelick, R.J.; Oroszlan, S. Characterization of human immunodeficiency virus type 1 (HIV-1) containing mutations in the nucleocapsid protein at a putative HIV-1 protease cleavage site (2006), Virology, 354, 261-270.
[Lee 2010] Lee, J.; Huh, M.S.; Kim, Y.C.; Hattori, M.; Otake, T. Lignan, sesquilignans and dilignans, novel HIV-1 protease and cytopathic effect inhibitors purified from the rhizomes of Saururus chinensis (2010), Antiviral Res., 85, 425-428.
[El Dine 2009] El Dine, R.S.; El Halawany, A.M.; Ma, C.M.; Hattori, M. Inhibition of the dimerization and active site of HIV-1 protease by secondary metabolites from the Vietnamese mushroom Ganoderma colossum (2009), J. Nat. Prod., 72, 2019-2023.
[Vathipadiekal 2010] Vathipadiekal, V.; Umasankar, P.K.; Patole, M.S.; Rao, M. Molecular cloning, over expression, and activity studies of a peptidic HIV-1 protease inhibitor: designed synthetic gene to functional recombinant peptide (2010), Peptides, 31, 16-21.
[Lentini 2010] Lentini, A.; Tabolacci, C.; Melino, S.; Provenzano, B.; Beninati, S. Post-translational modification of glutamine and lysine residues of HIV-1 aspartyl protease by transglutaminase increases its catalytic activity (2010), Biochem. Biophys. Res. Commun., 393, 546-550.
[Ganguly 2011] Ganguly, A.K.; Alluri, S.S.; Caroccia, D.; Biswas, D.; Wang, C.H.; Kang, E.; Zhang, Y.; McPhail, A.T.; Carroll, S.S.; Burlein, C.; Munshi, V.; Orth, P.; Strickland, C. Design, synthesis, and X-ray crystallographic analysis of a novel class of HIV-1 protease inhibitors (2011), J. Med. Chem., 54, 7176-7183.
[Ozen 2011] Ozen, A.; Haliloglu, T.; Schiffer, C.A. Dynamics of preferential substrate recognition in HIV-1 protease: redefining the substrate envelope (2011), J. Mol. Biol., 410, 726-744.
[He 2011] He, M.; Yang, N.; Sun, C.; Yao, X.; Yang, M. Modification and biological evaluation of novel 4-hydroxy-pyrone derivatives as non-peptidic HIV-1 protease inhibitors (2011), Med. Chem. Res., 20, 200-209.
[Tie 2012] Tie, Y.; Wang, Y.F.; Boross, P.I.; Chiu, T.Y.; Ghosh, A.K.; Tozser, J.; Louis, J.M.; Harrison, R.W.; Weber, I.T. Critical differences in HIV-1 and HIV-2 protease specificity for clinical inhibitors (2012), Protein Sci., 21, 339-350.
[Ishima 2010] Ishima, R.; Gong, Q.; Tie, Y.; Weber, I.; Louis, J. Highly conserved glycine 86 and arginine 87 residues contribute differently to the structure and activity of the mature HIV-1 protease (2010), Proteins, 78, 1015-1025.
[Windsor 2018] Windsor, I.W.; Raines, R.T. A substrate selected by phage display exhibits enhanced side-chain hydrogen bonding to HIV-1 protease (2018), Acta Crystallogr. Sect. D, 74, 690-694 .
[Lv 2017] Lv, Y.; Li, J.; Fang, J.; Jiao, X.; Yan, L.; Shan, B. Systematic profiling of substrate binding response to multidrug-resistant mutations in HIV-1 protease Implication for combating drug resistance (2017), J. Mol. Graph. Model., 74, 83-88 .